Olfr1231 (MGI:MGI:3031065)
GO-CAM causal activity model. Organism: Mus musculus.

Annotated activities:
- Or4c1 acts causally upstream of or within sensory perception of smell [PMID 14611657]
- Or4c1 acts causally upstream of or within G protein-coupled receptor signaling pathway [PMID 14611657]
- Or4c1 has olfactory receptor activity [PMID 14611657]
Other statements:
- Or4c1 (located in membrane) [PMID 14611657]